Pathway figure: LIF/JAK/STAT3 signaling pathway in mouse ESC self-renewal
Paper: Molecular basis of embryonic stem cell self-renewal: from signaling pathways to pluripotency network. Guanyi Huang, et al. Cell Mol Life Sci. ;72(9):1741-1757. PMC4809369, F2
Automatic matches of the figure's words to Homo sapiens gene names (unchecked): LIF, GRB2, STAT3, GBX2, PIM1, TBX3, SOCS3, NANOG, SOX2

Caption: LIF/JAK/STAT3 signaling pathway in mouse ESC self-renewal. a Binding of LIF to its membrane receptor results in recruitment of JAKs and phosphorylation of STAT3 at Tyrosine 705. Activated STAT3 dimerizes and translocates into nucleus to activate transcription. LIF also activates PI3K/AKT and SHP2/MAPK pathways that are not essential for mouse ESC self-renewal. b STAT3 activation level is critical for maintaining mouse ESC self-renewal. Multiple downstream target genes have been identified to connect STAT3 signaling to core pluripotency network
